Complex: 5-hydroxytryptamine receptor 7
Organism: Homo sapiens
Source: CORUM
Cell line: HEK-293 cells
Purification: bioluminescence resonance energy transfer
Reference: PMID 20827463
The 5-hydroxytryptamine receptor 7 (5-HT7) is coupled to Gs protein and activates adenylyl cyclase. In addition, the 5-HT7 receptor is coupled to the G12 protein to activate small GTPases of the Rho family (i.e., Cdc42 and RhoA), leading to enhanced neurite outgrowth, synaptogenesis, and neuronal excitability. It has been also demonstrated in cell lines that the 5-HT7 receptor can stimulate intracellular calcium release. The 5-HT7 receptor is associated with a number of physiological and pathological responses, including serotonin-induced phase shifting of the circadian rhythm and age-dependent changes of the circadian timing. There are some data implicating 5-HT7 receptor in the control of memory, emotionality, locomotor, and exploratory activity (PMID: 24935787).
Synonyms: HTR7 homodimer
Functions: intracellular calcium ion homeostasis; G protein-coupled receptor signaling pathway; adenylate cyclase-activating G protein-coupled receptor signaling pathway; serotonin receptor signaling pathway; synapse assembly; neurotransmitter receptor activity; neuron projection development; regulation of circadian rhythm; positive regulation of small GTPase mediated signal transduction
Disease: Detailed analysis of the human 5-HT7 receptor gene revealed existence of eight SNPs. Two of these polymorphisms (rs3808932 and rs12412496) were shown to be associated with schizophrenia. A large body of evidence indicates involvement of 5-HT7 receptor in the anxiety and depression, and studies suggest that the 5-HT7 receptor can be highly relevant for the treatment of major depressive disorders (PMID: 24935787).
Drugs: The competitive (non-inactivating) antagonists clozapine and mesulergine released the wash-resistant [(3)H]risperidone binding to the h5-HT(7) receptor. The competitive antagonists clozapine, SB269970, mianserin, cyproheptadine, mesulergine, and ICI169369 reactivated the risperidone-inactivated h5-HT(7) receptors in a concentration-dependent manner. The potencies for reactivation closely match the affinities of these drugs for the h5-HT(7) receptor (r(2) = 0.95), indicating that the reactivating antagonists are binding to and producing their effects through the orthosteric binding site of the h5-HT(7) receptor. Bioluminescence resonance energy transfer analyses indicate that the h5-HT(7) receptor forms homodimers (PMID: 20827463). Vortioxetine, an antidepressant for the treatment of major depressive disorder (MDD), is a 5-HT3, 5-HT7 and 5-HT1D receptor antagonist, 5-HT1B receptor partial agonist, 5-HT1A receptor agonist and serotonin (5-HT) transporter (SERT) inhibitor (PMID: 25016186).

Subunits (1):
- HTR7 (5-hydroxytryptamine receptor 7): 5-hydroxytryptamine receptor 7; 2 copies
